Pathway figure: Impact of PI3K inhibitors on breast cancer cell and its tumor microenvironment
Paper: The impact of PI3K inhibitors on breast cancer cell and its tumor microenvironment. Hanjiao Qin, et al. PeerJ. 2018;6:e5092. PMC6014315, F1
Automatic matches of the figure's words to Homo sapiens gene names (unchecked): PTEN, TSC2, TSC1, INPP4B

Caption: Tumor promoters and suppressors are labeled in orange and green, respectively. Study sites: RTK, receptor tyrosine kinase; GPCR, G-protein-coupled receptor; PI3K, phosphatidylinositol 3-kinase; PIP2, phosphatidylinositol 4,5-bisphosphate; PIP3, phosphatidylinositol 3,4,5-trisphosphate; PDK1, phosphoinositide dependent kinase-1; PTEN, phosphatase and tensin homolog; INPP4B: inositol polyphosphate 4-phosphatase type II; mTORC, mammalian target of rapamycin complex; SK6, S6 kinase; 4EBP1, 4E-binding protein 1.
